MS049
Type: synthetic organic

Targets:
coactivator associated arginine methyltransferase 1 [CARM1] (inhibitor, inhibition, selective; pIC50 7.5; human; PMID 27584694)
coactivator associated arginine methyltransferase 1 [CARM1] (inhibitor, inhibition, selective; pKd 7.0; human; PMID 27584694)
protein arginine methyltransferase 6 [PRMT6] (inhibitor, inhibition, selective; pKd 7.1; human; PMID 27584694)
protein arginine methyltransferase 6 [PRMT6] (inhibitor, inhibition, selective; pIC50 7.4; human; PMID 27584694)
protein arginine methyltransferase 8 [PRMT8] (inhibitor, inhibition; pIC50 5.8; human; PMID 27584694)